Reaction: Na(+) [side 1] + L-arginine [side 2] + L-tryptophan [side 1] = Na(+) [side 2] + L-arginine [side 1] + L-tryptophan [side 2]
Mass and charge balanced. Transport between compartments.

The same reaction in each source database:
- BiGG: Sodium [cytosol] + L-Tryptophan [cytosol] + L-Arginine [extracellular] = L-Arginine [cytosol] + Sodium [extracellular] + L-Tryptophan [extracellular]
- VMH: Sodium [extracellular] + L-arginine [cytosol] + L-tryptophan [extracellular] => Sodium [cytosol] + L-arginine [extracellular] + L-tryptophan [cytosol]

Names: Y+LAT2 Utilized transport

Source identifiers: BiGG r1938, VMH r1938
MetaNetX MNXR105849
